Inhibition of neurotransmitter vesicle release leads to Analgesia
Key event relationship 1570, AOP-Wiki
Upstream event: Inhibition of neurotransmitter vesicle release
Downstream event: Analgesia

Part of:
- Mu Opioid Receptor Agonism leading to Analgesia via Ca Channel Inhibition (AOP 234)